A compound

Properties
- Formula: C12H13Br3N2
- Exact mass: 421.8629
- Mol weight: 424.957

The compound described above: 2,5,6-Tribromo-1-methylgramine
KEGG compound C16860

Cross-references
- CAS: 64945-29-5
- PubChem: 96023381
- ChEBI: 80773
- NIKKAJI: J62.667H
